BMF (Homo sapiens): relations recorded in Comparative Toxicogenomics Database
Gene-to-gene relations here were derived automatically, often by joining two papers through a shared chemical. They need not mean that one gene acts on the other.

BMF controls expression of CASP3 [PMID 25321483]; CASP6 [PMID 25321483]; CASP9 [PMID 25321483]; PARP1 [PMID 25321483].
BMF has its expression controlled by EGF [PMID 24758408]; ESR2 [PMID 20404318]; HDAC8 [PMID 25321483]; STAT3 [PMID 25321483]; TGFB1 [PMID 30165855]; WWTR1 [PMID 31536130]; YAP1 [PMID 31536130].
BMF has its state changed by SLC3A1 [PMID 18845132, 25321483].
BMF is affected by 17beta-estradiol [PMID 18556351, 19167446, 20404318, 23019147, 24758408, 25321415 and 4 more]; 2,3,7,8-tetrachlorodibenzodioxine [PMID 19770486, 19933214, 20106945, 20819909, 21570461, 21632981 and 8 more]; 5-aza-2'-deoxycytidine [PMID 17064661]; Aroclor 1254 [PMID 16934159]; Arsenic Trioxide [PMID 19417148]; Enterolactone [PMID 19167446]; FR900359 [PMID 37730182]; N(alpha)-methyl-L-tryptophan [PMID 31054353]; O-methyleugenol [PMID 32234424]; Resveratrol [PMID 19167446]; S-(1,2-dichlorovinyl)-L-cysteine [PMID 33725128]; acetylsalicylic acid [PMID 19936928]; adefovir pivoxil [PMID 25596134]; aflatoxin B1 [PMID 32234424]; all-trans-retinoic acid [PMID 23830798]; alpha phellandrene [PMID 25075043]; antimycin A [PMID 33512557]; azoxystrobin [PMID 33512557]; benzo[a]pyrene [PMID 20106945, 21632981, 22316170, 26238291, 27901495]; bisphenol A [PMID 25181051, 25575267, 32145629, 34947998, 36828454]; cadmium dichloride [PMID 25596134]; chloroacetaldehyde [PMID 25596134]; cidofovir anhydrous [PMID 25596134]; cisplatin [PMID 27392435, 27594783]; copper(II) sulfate [PMID 19549813].
BMF is affected by coumestrol [PMID 19167446]; cyclosporin A [PMID 25562108, 25596134, 27989131]; cypermethrin [PMID 27704156, 35031408]; deguelin [PMID 33512557]; depsipeptide [PMID 17064661]; dexamethasone [PMID 25047013]; dioxygen [PMID 25596134]; fenofibrate [PMID 25572481, 25596134]; fenpyroximate [PMID 33512557]; genistein [PMID 23019147]; iron dichloride [PMID 35984750]; leflunomide [PMID 28988120, 29427785]; mono(2-ethylhexyl) phthalate [PMID 36695872]; niclosamide [PMID 36318118]; panobinostat [PMID 33770205]; picoxystrobin [PMID 33512557]; pinostrobin [PMID 37777166]; pirinixic acid [PMID 23811191]; propionic acid [PMID 31526819]; rotenone [PMID 28374803, 33512557]; selenomethylselenocysteine [PMID 25321483]; silicon dioxide [PMID 25895662]; sulforaphane [PMID 31838189]; sunitinib [PMID 31533062]; tebufenpyrad [PMID 33512557].
BMF is affected by thapsigargin [PMID 33770205]; thifluzamide [PMID 33512557]; trichostatin A [PMID 28542535]; tris(2-butoxyethyl) phosphate [PMID 29024780]; urethane [PMID 28818685]; valproic acid [PMID 28853863, 29154799, 29201983]; vorinostat [PMID 21652541, 25321483, 33770205]; zearalenone [PMID 36828454]; zoledronic acid [PMID 24714768, 25596134].
BMF is in a complex with EP300; HDAC8; SP3; STAT3.